CMP-N-acetylneuraminate biosynthesis II (bacteria) (MetaCyc pathway; reactions matched in BKMS-react)

- N-acylneuraminate cytidylyltransferase (EC 2.7.7.43) [Homo sapiens CMAS; Mus musculus Cmas]; 3-deoxy-D-glycero-D-galacto-nonulopyranosonate cytidylyltransferase (EC 2.7.7.92): CTP + N-acetyl-neuraminic acid = CMP-Neu5Ac + diphosphate
   note: natural substrates
   ids: KEGG R01117; MetaCyc RXN-9990; SABIO-RK 1376; BRENDA BS388407
- UDP-N-acetylglucosamine 2-epimerase (hydrolysing) (EC 3.2.1.183) [Homo sapiens GNE; Mus musculus Gne]: UDP-N-acetyl-alpha-D-glucosamine + H2O = N-acetyl-alpha-D-mannosamine + UDP
   note: natural substrates
   ids: MetaCyc RXN-9987; BRENDA BS421678
- N-acetylneuraminate synthase (EC 2.5.1.56): phosphoenolpyruvate + N-acetyl-D-mannosamine + H2O = N-acetyl-beta-neuraminate + phosphate
   note: natural substrates
   ids: MetaCyc N-ACETYLNEURAMINATE-SYNTHASE-RXN
Gene names in square brackets are Swiss-Prot proteins with that EC number.